MNXR115305: glucose-1-phospho-D-mannosylglycoprotein phosphodiesterase

Reaction: alpha-D-glucose 1-phosphate + a beta-D-mannoside = a 6-(D-glucose-1-phospho)-D-mannosyl-[protein] + H2O
Not balanced or not checked.
Compounds:
- alpha-D-glucose 1-phosphate (MNXM1364214; chebi:58601), C6H11O9P, charge -2, SMILES O=P([O-])([O-])O[C@H]1O[C@H](CO)[C@@H](O)[C@H](O)[C@H]1O
- a beta-D-mannoside (MNXM736148; metacycM:Beta-D-Mannosides), C6H11O6*, charge 0, SMILES [*]O[C@@H]1O[C@H](CO)[C@@H](O)[C@H](O)[C@@H]1O
- a 6-(D-glucose-1-phospho)-D-mannosyl-[protein] (MNXM736163; metacycM:CPD-8559), C15H24NO15P*3, charge -1, SMILES [*]N[C@H](C([*])=O)C([*])O[C@@H]1O[C@H](COP(=O)([O-])O[C@@H]2O[C@H](CO)[C@@H](O)[C@H](O)[C@H]2O)[C@@H](O)[C@H](O)[C@@H]1O
- H2O (WATER; mnx:WATER), H2O, charge 0, SMILES [H]O[H]
EC numbers: 3.1.4.51 (glucose-1-phospho-D-mannosylglycoprotein phosphodiesterase)

The same reaction in each source database:
- MetaCyc 3.1.4.51-RXN: a 6-(D-glucose-1-phospho)-D-mannosyl-[protein] + H2O => H+ + alpha-D-glucopyranose 1-phosphate + a beta-D-mannosyl-[protein]
